One carbon pool by folate in an organism that the file does not name
Subsystem of OptFlux repository model iCyc792, a genome-scale metabolic model of an organism that the file does not name. It holds 8 reactions and 7 genes.
The model file names no subsystems; reactions are grouped by the subsystem or pathway that their identifiers have in BiGG, VMH, KEGG or MetaCyc, so a group may be only a fragment of its pathway.

1. 5,10-methylenetetrahydrofolate:NADP+ oxidoreductase (rxn00907), EC 1.5.1.5
   NADP + 5-10-Methylenetetrahydrofolate <-> NADPH + 5-10-Methenyltetrahydrofolate  (cytosol)
   Genes: PCC7424_0607

2. 5,10-Methenyltetrahydrofolate 5-hydrolase(decyclizing) (rxn01211), EC 3.5.4.9
   H2O + 5-10-Methenyltetrahydrofolate <-> H+ + 10-Formyltetrahydrofolate  (cytosol)
   Genes: PCC7424_0607

3. 10-Formyltetrahydrofolate:L-methionyl-tRNA N-formyltransferase (rxn06538), EC 2.1.2.9
   L-Methionyl-tRNA + 10-Formyltetrahydrofolate -> H+ + Tetrahydrofolate + N-Formylmethionyl-tRNA  (cytosol)
   Genes: PCC7424_0883

4. 5,6,7,8-Tetrahydrofolate:NADP+ oxidoreductase (rxn00686), EC 1.5.1.3
   NADP + Tetrahydrofolate <-> H+ + NADPH + Dihydrofolate  (cytosol)
   Genes: PCC7424_1576

5. S-Aminomethyldihydrolipoylprotein:(6S)-tetrahydrofolate (rxn01652), EC 2.1.2.10
   H2O + 5-10-Methenyltetrahydrofolate -> H+ + 5-Formyltetrahydrofolate  (cytosol)
   Genes: PCC7424_1989 or PCC7424_1647

6. 5-Formyltetrahydrofolate cyclo-ligase (ADP-forming) (rxn01653), EC 6.3.3.2
   ATP + 5-Formyltetrahydrofolate -> ADP + Phosphate + 5-10-Methenyltetrahydrofolate  (cytosol)
   Genes: PCC7424_4701

7. 5-methyltetrahydrofolate:NADP+ oxidoreductase (rxn00910), EC 1.7.99.5
   2 H+ + NADPH + 5-10-Methylenetetrahydrofolate -> NADP + 5-Methyltetrahydrofolate  (cytosol)
   Genes: PCC7424_0350

8. 5-methyltetrahydrofolate:NAD+ oxidoreductase (rxn04954), EC 1.5.1.20
   NADH + 2 H+ + 5-10-Methylenetetrahydrofolate -> NAD + 5-Methyltetrahydrofolate  (cytosol)
   Genes: PCC7424_0350